# Vismodegib (USAN/INN)
KEGG drug D09992
Also called: Erivedge (TN)

## Properties
Formula: C19H14Cl2N2O3S
Exact mass: 420.0102
Mol weight: 421.30

## Efficacy
Antineoplastic, Smoothened receptor antagonist

## Diseases
Basal cell carcinoma

## Targets
SMO

## Pathways of the targets
Hedgehog signaling pathway (hsa04340)
Pathways in cancer (hsa05200)
Proteoglycans in cancer (hsa05205)
Basal cell carcinoma (hsa05217)

## Class
Antineoplastic
DG01566  Hedgehog signaling inhibitor

## Classification
Anatomical Therapeutic Chemical (ATC) classification > L ANTINEOPLASTIC AND IMMUNOMODULATING AGENTS > L01 ANTINEOPLASTIC AGENTS > L01X OTHER ANTINEOPLASTIC AGENTS > L01XJ Hedgehog pathway inhibitors > L01XJ01 Vismodegib
USP drug classification > Antineoplastics > Molecular Target Inhibitors > Hedgehog Pathway Inhibitors > Vismodegib
Drug groups > Antineoplastic > DG01566  Hedgehog signaling inhibitor
Target-based classification of drugs > G Protein-coupled receptors > Frizzled / Smoothened family > Smoothened > SMO
New drug approvals in the USA [br08319.html] > New molecular entities and new therapeutic biological products
New drug approvals in Europe [br08329.html] > European public assessment reports (EPAR) authorised medicine
New drug approvals in the USA, Europe and Japan [br08328.html] > Approval dates by FDA, EMA and PMDA

## Comment
ATC code: L01XJ01
Product: D09992<US>

## Cross-references
CAS: 879085-55-9
PubChem: 135626713
PDB-CCD: VIS[PDBj]
LigandBox: D09992
